Pathway: gluconeogenesis
Organism: Moorella thermoacetica (strain ATCC 39073 / JCM 9320)

Class: Carbohydrate biosynthesis

Member: Fructose-1,6-bisphosphate aldolase/phosphatase, gene fbp (Moth_2266), UniProt Q2RG86, EC 3.1.3.11, 4.1.2.13
  beta-D-fructose 1,6-bisphosphate + H2O = beta-D-fructose 6-phosphate + phosphate [RHEA:11064] PMID:20348906
  beta-D-fructose 1,6-bisphosphate = D-glyceraldehyde 3-phosphate + dihydroxyacetone phosphate [RHEA:14729] PMID:20348906
  Cofactors: Mg(2+)
  Evidence for the pathway: curator inference (PMID:20348906)
Member: Phosphoenolpyruvate carboxykinase (ATP) 1, gene pckA1 (Moth_0633), UniProt Q2RKS7, EC 4.1.1.49
  oxaloacetate + ATP = phosphoenolpyruvate + ADP + CO2 [RHEA:18617]
  Cofactors: Mn(2+)
  Location: Cytoplasm
  Evidence for the pathway: by sequence model
Member: Phosphoenolpyruvate carboxykinase (ATP) 2, gene pckA2 (Moth_1893), UniProt Q2RH96, EC 4.1.1.49
  oxaloacetate + ATP = phosphoenolpyruvate + ADP + CO2 [RHEA:18617]
  Cofactors: Mn(2+)
  Location: Cytoplasm
  Evidence for the pathway: by sequence model
Member: Triosephosphate isomerase, gene tpiA (Moth_0264), UniProt Q2RLU0, EC 5.3.1.1
  D-glyceraldehyde 3-phosphate = dihydroxyacetone phosphate [RHEA:18585]
  Location: Cytoplasm
  Function: Involved in the gluconeogenesis. Catalyzes stereospecifically the conversion of dihydroxyacetone phosphate (DHAP) to D-glyceraldehyde-3-phosphate (G3P).
  Evidence for the pathway: by sequence model
